One subsystem of iJN678, a genome-scale metabolic model of Synechocystis sp. PCC 6803: 9 reactions and 7 genes.

1. 4-(cytidine 5'-diphospho)-2-C-methyl-D-erythritol kinase, EC 2.7.1.148
   4-(cytidine 5'-diphospho)-2-C-methyl-D-erythritol + ATP => 2-phospho-4-(cytidine 5'-diphospho)-2-C-methyl-D-erythritol + ADP + H+  (cytosol)
   Genes: sll0711

2. 2-C-methyl-D-erythritol 2,4-cyclodiphosphate synthase, EC 4.6.1.12
   2-phospho-4-(cytidine 5'-diphospho)-2-C-methyl-D-erythritol => 2-C-methyl-D-erythritol 2,4-cyclodiphosphate + CMP  (cytosol)
   Genes: slr1542

3. 2C-methyl-D-erythritol 2,4 cyclodiphosphate dehydratase
   2-C-methyl-D-erythritol 2,4-cyclodiphosphate + NADPH => 1-hydroxy-2-methyl-2-(E)-butenyl 4-diphosphate + H2O + NADP+  (cytosol)
   Genes: gcpE

4. 1-hydroxy-2-methyl-2-(E)-butenyl 4-diphosphate reductase (dmpp), EC 1.17.1.2
   1-hydroxy-2-methyl-2-(E)-butenyl 4-diphosphate + H+ + NADPH => Dimethylallyl diphosphate + H2O + NADP+  (cytosol)
   Genes: slr0348

5. Dimethylallyltranstransferase, EC 2.5.1.1
   Dimethylallyl diphosphate + Isopentenyl diphosphate => Geranyl diphosphate + Diphosphate  (cytosol)
   Genes: crtE

6. 1-hydroxy-2-methyl-2-(E)-butenyl 4-diphosphate reductase (ipdp), EC 1.17.1.2
   1-hydroxy-2-methyl-2-(E)-butenyl 4-diphosphate + H+ + NADPH => H2O + Isopentenyl diphosphate + NADP+  (cytosol)
   Genes: slr0348

7. Decaprenyl synthase, EC 2.5.1.91
   Farnesyl diphosphate + 7 Isopentenyl diphosphate => All trans Decaprenyl diphosphate + 7 Diphosphate  (cytosol)
   Genes: sll0506

8. Undecaprenyl-diphosphate synthase
   All trans Decaprenyl diphosphate + Isopentenyl diphosphate => Diphosphate + Undecaprenyl diphosphate  (cytosol)
   Genes: sll0506

9. Geranylgeranyl diphosphate reductase, EC 1.3.1.83
   Geranylgeranyl diphosphate + 3 H+ + 3 NADPH => 3 NADP+ + Phytyl diphosphate  (cytosol)
   Genes: sll1091

Genes: sll0711, slr0348, slr1542, gcpE, sll0506, sll1091, crtE

Subsystem: Terpenoid backbone biosynthesis